L-methionine biosynthesis via salvage pathway in Rhodospirillum centenum (strain ATCC 51521 / SW)

Class: Amino-acid biosynthesis

Sub-pathway: L-methionine from S-methyl-5-thio-alpha-D-ribose 1-phosphate
Step 1 of 6: Methylthioribose-1-phosphate isomerase, gene mtnA (RC1_2726), UniProt B6IUC1, EC 5.3.1.23
  5-(methylsulfanyl)-alpha-D-ribose 1-phosphate = 5-(methylsulfanyl)-D-ribulose 1-phosphate [RHEA:19989]
  Function: Catalyzes the interconversion of methylthioribose-1-phosphate (MTR-1-P) into methylthioribulose-1-phosphate (MTRu-1-P).
  Evidence for the pathway: by sequence model
